Organism: Methanococcus maripaludis (strain C5 / ATCC BAA-1333)

Member: 7-cyano-7-deazaguanine synthase, gene queC (MmarC5_1470), UniProt A4FZY3, EC 6.3.4.20
  7-carboxy-7-carbaguanine + NH4(+) + 2 ATP => 7-cyano-7-carbaguanine + 2 AMP + 2 diphosphate + 2 H(+) [RHEA:27982]
  7-carboxy-7-carbaguanine + ATP + H(+) => 7-carboxyadenylyl-7-carbaguanine + diphosphate [RHEA:85175]
  7-carboxyadenylyl-7-carbaguanine + NH4(+) => 7-amido-7-carbaguanine + AMP + 2 H(+) [RHEA:85179]
  7-amido-7-carbaguanine + ATP => 7-iminomethyladenylyl-7-carbaguanine + diphosphate [RHEA:85183]
  7-iminomethyladenylyl-7-carbaguanine => 7-cyano-7-carbaguanine + AMP + H(+) [RHEA:85187]
  Cofactors: Zn(2+)
  Evidence for the pathway: by sequence model

Pathway: 7-cyano-7-deazaguanine biosynthesis (purine metabolism) in Methanococcus maripaludis (strain C5 / ATCC BAA-1333).
